Automatic matches of the figure's words to Homo sapiens gene names (unchecked): ATR, ATM, MICB, MICA, PVR

Caption: Schematic representation of the variety of stimuli that can up-regulate NKG2D and DNAM-1 ligands. There is evidence that both in normal cells (e.g., antigen-activated T lymphocytes), as well as in pathological conditions, including virally-infected cells (in particular with HIV-1) and cancer cells, a major regulatory pathway involved in ligand up-regulation is the DNA damage response (DDR), activated by different stimuli. The increased expression of activating ligands has been shown to be implicated in the recognition and elimination of “stressed” cells by NK cells, and presumably also by other cytotoxic cells (i.e., γδ T cells and CD8+ T cells).
Paper: The DNA Damage Response: A Common Pathway in the Regulation of NKG2D and DNAM-1 Ligand Expression in Normal, Infected, and Cancer Cells. Cristina Cerboni, et al. Front Immunol. 2013;4:508. PMC3882864, F1
Pathway figure: The variety of stimuli that can up-regulate NKG2D and DNAM-1 ligands
